O-antigen biosynthesis locus of Yersinia kristensenii (PUL0461)

Experimentally studied polysaccharide utilization locus (dbCAN-PUL).
Substrate: O-antigen
Direction: biosynthesis
Organism: Yersinia kristensenii
Genome: NZ_PGLT01000029.1,NZ_PGLT01000002.1, 25798-37533,403-1479
Loci: CU276_RS20415-CU276_RS20465+CU276_RS02105
Evidence: sequence homology analysis, sugar utilization assay, NMR
PMID: 31220629
CAZyme families: GT4,GT4,GT4
Paper: Structure elucidation and gene cluster characterization of the O-antigen of Yersinia kristensenii capital ES, Cyrillic-134. 31220629, Carbohydr Res. 2019 Jul 15;481:9-15. doi: 10.1016/j.carres.2019.06.001. Epub 2019 Jun 6.

Mild acid degradation of the lipopolysaccharide of Yersinia kristensenii C-134 afforded a glycerol teichoic acid-like O-polysaccharide, which was studied by sugar analysis, O-deacetylation and dephosphorylation along with 1D and 2D NMR spectroscopy. The following structure of the O-polysaccharide was established: This structure is related to those of other Y. kristensenii O-polysaccharides studied earlier. The O-antigen gene cluster of Y. kristensenii capital ES, Cyrillic-134 was analyzed and found to be consistent with the O-polysaccharide structure established.

Genes in order:

WP_050096215.1
NZ_PGLT01000029.1, 25798-26937 (-)
WP_050096216.1
NZ_PGLT01000029.1, 27091-27582 (-)
WP_050096217.1
NZ_PGLT01000029.1, 27603-28736 (-)
WP_050096218.1
NZ_PGLT01000029.1, 28726-29844 (-)
WP_050096219.1
NZ_PGLT01000029.1, 29847-30881 (-): transporter, TC 9.B.18.2.1
WP_100191386.1
NZ_PGLT01000029.1, 30884-32092 (-): CAZyme, GT4
WP_050096221.1
NZ_PGLT01000029.1, 32082-33182 (-)
WP_100191387.1
NZ_PGLT01000029.1, 33179-34333 (-)
WP_050096223.1
NZ_PGLT01000029.1, 34335-35729 (-)
WP_050096224.1
NZ_PGLT01000029.1, 35732-36778 (-): CAZyme, GT4
WP_100191388.1
NZ_PGLT01000002.1, 36775-37533 (-): CAZyme, GT4
WP_050094375.1, 37971-39047 (+): transporter, TC 1.B.6.1.1